Pathway figure: Redox changes in obesity, metabolic syndrome, and diabetes
Paper: Redox changes in obesity, metabolic syndrome, and diabetes. Bato Korac, et al. Redox Biol. 2021 Jun;42:101887. PMC8113039, F3

Caption: From redox physiology to redox medicine in obesity, metabolic syndrome, and type 2 diabetes. In physiological states, the production of reactive species, metabolic processes, antioxidant defense responses, and repair/removal of oxidatively damaged biomolecules are highly synchronized processes. In metabolic diseases, this homeostasis is disturbed. Nutrient overload disrupts redox/metabolic equilibrium. Gluco- and lipo-toxicity are an integrative part of the overproduction of reactive species, forming a vicious circle in which oxidative stress is central. Induction of secondary pathways of glucose and lipid metabolism strongly enhances these processes, leading to oxidative stress and oxidative modification of all biomolecules, further inducing alterations in redox-metabolic regulation. T2DM: type 2 diabetes mellitus; ETC: electron transport chain; GSH: glutathione; GSH-Px: glutathione peroxidase; GR: glutathione reductase; NOS: nitric oxide synthase; NOX: NADPH oxidase; PPP: pentose phosphate pathway; Prdx: peroxiredoxin; SOD: superoxide dismutase; TR: thioredoxin reductase; Trx: thioredoxin.
